Possible Homo sapiens genes, matched automatically to the figure's text: LPL, CD36, FOXP3, MYC, CD28, HIF1A, CTLA4, PTEN, VHL, STAT4, FOXO1, CNST

Caption: Lipid metabolism reprogramming promotes Tregs adaptation in TME. In the tumor microenvironment, most of the glucose and oxygen transported by disordered vessels are taken up by tumor cells, resulting in a hypoxia and glucose deprivation microenvironment, and the production of large amounts of lactate is detrimental to immune cell survival. Tumor-associated adipocytes are activated and promote lipid accumulation. Tregs highly express membrane receptor CD36 to uptake lipids and activate the PPAR-β pathway to enhance lipid utilization. Foxp3 expression also promotes lipid oxidation and interacts with Myc to regulate lactate dehydrogenase reaction direction, resisting the harmful effects of lactic acid accumulation. LKB1 prevents STAT4 activation-dependent CNS2 methylation of Foxp3, thereby preventing its destabilization. LKB1 also activates AMPK to inhibit mTORC1 pathway-mediated glycolysis. Under hypoxic conditions, activated HIF-1α enhances lipid metabolism and Fxop3 expression. CTLA-4 signaling activates PTEN to inhibit the mTOR pathway. Activation of the mevalonate pathway upregulates SREBP-mediated PD-1 expression, as well as RAS-STAT5-dependent Foxp3 expression
Paper: Lipid metabolism in tumor-infiltrating regulatory T cells: perspective to precision immunotherapy. Yukai Shan, et al. Biomark Res. 2024;12:41. PMC11034130, F3
Pathway figure: Lipid metabolism in tumor-infiltrating regulatory T cells: perspective to precision immunotherapy
